Pathway figure: Class IA PI3K signalling pathway
Paper: Phosphatidylinositol 3-kinase (PI3K) pathway activation in bladder cancer. Margaret A. Knowles, et al. Cancer Metastasis Rev. 2009 Dec;28(3-4):305-316. PMC2797439, Fig. 1
Automatic matches of the figure's words to Homo sapiens gene names (unchecked): PTEN, PDK1, PI3, TSC2, TSC1, RHEB, FNIP1, FLCN, MTOR

Caption: The class IA PI3K signalling pathway
